Regulator: IER2 (immediate early response 2)
Species: Homo sapiens
Database: CollecTRI2
Regulator class: other regulator or complex
Content: signed links from curated resources and from text mining of abstracts (ExTRI2); counts in brackets are statements of an increase or a decrease

Activated targets (1):
- ISYNA1 (inositol-3-phosphate synthase 1): TFactS, GOA (2 up, 0 down); PMID 19584537
